Oleoresin biosynthesis in Picea engelmannii x Picea glauca (Hybrid white spruce)

Class: Terpene metabolism

Member: (+)-3-carene synthase 1, chloroplastic, gene TPS-3car1, UniProt F2XF94, EC 4.2.3.107
  (2E)-geranyl diphosphate = (+)-car-3-ene + diphosphate [RHEA:32539] PMID:21385377
  Cofactors: Mg(2+), Mn(2+)
  Location: Plastid, chloroplast
  Evidence for the pathway: experimental (PMID:21385377)
Member: 1,8-cineole synthase, chloroplastic, gene TPS-Cin, UniProt F2XF98, EC 4.2.3.108
  (2E)-geranyl diphosphate + H2O = 1,8-cineole + diphosphate [RHEA:32543] PMID:21385377
  Cofactors: Mg(2+), Mn(2+)
  Location: Plastid, chloroplast
  Function: Terpene synthase (TPS) involved in the biosynthesis of monoterpene natural products included in conifer oleoresin secretions and volatile emissions; these compounds contribute to biotic and abiotic stress defense against herbivores and pathogens (PubMed:21385377). Catalyzes the conversion of (2E)-geranyl diphosphate (GPP) to 1,8-cineole (PubMed:21385377).
  Evidence for the pathway: experimental (PMID:21385377)
Member: (E,E)-alpha-farnesene synthase, gene TPS-Far/Oci, UniProt F2XF99, EC 4.2.3.46, 4.2.3.106
  (2E,6E)-farnesyl diphosphate = (3E,6E)-alpha-farnesene + diphosphate [RHEA:27421] PMID:21385377
  (2E)-geranyl diphosphate = (E)-beta-ocimene + diphosphate [RHEA:32691] PMID:21385377
  Cofactors: Mg(2+), Mn(2+)
  Function: Terpene synthase (TPS) involved in the biosynthesis of sesquiterpene and monoterpene natural products included in conifer oleoresin secretions and volatile emissions; these compounds contribute to biotic and abiotic stress defense against herbivores and pathogens (PubMed:21385377). Catalyzes the conversion of (2E,6E)-farnesyl diphosphate (FPP) to (3E,6E)-alpha-farnesene and of (2E)-geranyl diphosphate (GPP) to (E)-beta-ocimene (PubMed:21385377).
  Evidence for the pathway: experimental (PMID:21385377)
Member: Longifolene synthase, gene TPS-Lonf, UniProt F2XFA0, EC 4.2.3.58
  (2E,6E)-farnesyl diphosphate = longifolene + diphosphate [RHEA:25464] PMID:21385377
  Cofactors: Mg(2+), Mn(2+)
  Function: Terpene synthase (TPS) involved in the biosynthesis of sesquiterpene natural products included in conifer oleoresin secretions and volatile emissions; these compounds contribute to biotic and abiotic stress defense against herbivores and pathogens (PubMed:21385377). Catalyzes the conversion of (2E,6E)-farnesyl diphosphate (FPP) to longifolene (PubMed:21385377).
  Evidence for the pathway: experimental (PMID:21385377)
